Pathway: polypeptide chain elongation
Organism: Burkholderia pseudomallei (strain 668)

Class: Protein biosynthesis

Member: Elongation factor P, gene efp (BURPS668_2771), UniProt A3NBS1
  Location: Cytoplasm
  Function: Involved in peptide bond synthesis. Stimulates efficient translation and peptide-bond synthesis on native or reconstituted 70S ribosomes in vitro. Probably functions indirectly by altering the affinity of the ribosome for aminoacyl-tRNA, thus increasing their reactivity as acceptors for peptidyl transferase.
  Evidence for the pathway: by sequence model
